5-deoxystrigol biosynthesis

Organisms with evidence: Oryza sativa, Arabidopsis thaliana, Pisum sativum
Source: PlantCyc 17.0

Reaction steps:
1. β-carotene <=> 9-cis-β-carotene (EC 5.2.1.14; RXN-13641)
   enzyme: β-carotene isomerase [Oryza sativa], encoded by DWARF27; located in chloroplast stroma; evidence: PMID 22422982, 19470589. Note: The DWARF27 gene of Oryza sativa Japonica Group encodes a β-carotene isomerase that catalyzes the revesible isomerization of all-trans-β-carotene and 9-cis-β-carotene. Earlier work has shown that DWARF27 mutants do not produce 2'-epi-5-deoxystrigol (a strigolactone found in root exudates of rice seedlings) and exhibit increased tillers and reduced plant height. It was also found that the protein localizes in chloroplasts and is expressed mainly in vascular cells of shoots and roots. The cDNA of the DWARF27 gene was generated by RT-PCR and expressed in E. coli as a maltose-binding protein fusion protein, and the recombinant protein was purified to homogeneity. The purified protein was tested in vitro and shown to catalyze the isomerization reaction.
2. 9-cis-β-carotene + dioxygen => 9-cis-10'-apo-β-carotenal + β-ionone (EC 1.13.11.68; RXN-13642)
   enzyme: 9-cis-β-carotene 9',10'-cleavage dioxygenase [Arabidopsis thaliana], encoded by CCD7 (AT2G44990); evidence: PMID 22422982, 15268852, 15342640. Note: The CCD7 gene is one of nine Arabidopsis thaliana genes that encode carotenoid dioxygenases. The gene encodes a 9-cis-β-carotene 9',10'-cleavage dioxygenase that cleaves 9-cis-β-carotene between positions 10' and 9', an early reaction in the pathway leading to production of strigolactones. As typical to genes involved in this pathway, mutants in CCD7 display a dramatic increase in lateral branching. In an earlier work the protein was expressed in carotenoid-accumulating strains of Escherichia coli and tested in vitro with several of the most common plant carotenoids. It was reported that the recombinant protein catalyzes the specific 9'-10' cleavage of all-trans-β-carotene, producing all-trans-10'-apo-β-carotenal. However, later work showed that the actual substrate for the enzyme is 9-cis-β-carotene. In that work, all other β-carotene isomers, including all-trans-, 13-cis-, and 15-cis-β-carotene, were not converted. Those results were reproduced using enzymes from Arabidopsis thaliana, Oryza sativa Japonica Group and Pisum sativum.
3. 9-cis-10'-apo-β-carotenal + 2 dioxygen => carlactone + (2E,4E,6E)-7-hydroxy-4-methylhepta-2,4,6-trienal (EC 1.13.11.69; RXN-13643)
   enzyme: 9-cis-10'-apo-β-carotenal cleavage dioxygenase [Arabidopsis thaliana], encoded by MAX4 (AT4G32810); evidence: PMID 22422982, 15342640. Note: The CCD8 gene is one of nine Arabidopsis thaliana genes that encode carotenoid dioxygenases. The gene encodes a 9-cis-10'-apo-β-carotenal cleavage dioxygenase, an enzyme that catalyzes a complex oxigenation/rearrangement of 9-cis-10'-apo-β-carotenal, generating carlactone, an intermediate leading to production of strigolactones. As typical to genes involved in this pathway, mutants in CCD8 display a dramatic increase in lateral branching [PMID 12815068]. In an earlier work the protein was co-expressed with CCD7 in carotenoid-accumulating strains of Escherichia coli. It was found that the recombinant protein catalyzed the cleavage of all-trans-10'-apo-β-carotenal (produced by CCD7) to 13-apo-β-carotenone and a C9 dialdehyde. However, later work has shown that the in vivo substrate of the enzyme is 9-cis-10'-apo-β-carotenal, and that CCD8 alone is sufficient for conversion of this compound into a strigolactone-like compound. It was also shown that the reaction with 9-cis-10'-apo-β-carotenal is 10-fold faster than that with all-trans-10'-apo-β-carotenal.
4. carlactone + dioxygen + an oxidized electron carrier => carlactone carboxylate + a reduced two electron carrier + H+ (RXN-13644)
   no enzyme is linked to this step in the database
5. carlactone carboxylate + an oxidized electron carrier + H+ => (+)-5-deoxystrigol + a reduced two electron carrier (RXN-13645)
   no enzyme is linked to this step in the database

Genes (3): DWARF27, CCD7, MAX4

Identifier: PWY-7101
Pathway class: Plant Hormone Biosynthesis
Expected taxonomic range: Viridiplantae
References: PMID 22422982, 17780042, 15944687

Summary:
General Background Strigolactones are plant hormones that stimulate the branching and growth of symbiotic arbuscular mycorrhizal fungi, but inhibit plant shoot branching. They promote the probability of establishment of a symbiotic association between the plant and the fungi. The first strigolactone ((+)-strigol) was described from Gossypium hirsutum (cotton) infected by the root parasitic weeds Striga (witchweed) (hence the name). It has been shown that the seeds of the parasites germinated only if they were exposed to stimulant molecules present in the root exudate of the host. Although the nature of strigol was not understood at the time, it was observed that it was active at hormonal levels [PMID 17780042]. Discovery of additional strigolactones from other plants followed, such as sorgolactone from Sorghum bicolor, alectrol from Vigna unguiculata and (+)-orobanchol from Trifolium pratense (red clover). The real purpose of strigolactones, which was understood 40 years after the discovery of strigol, is to promote the formation of symbiotic associations known as arbuscular mycorrhiza, which consist of close interaction between the plants roots and Glomeromycota fungi [PMID 15944706, 16574693]. Arbuscular mycorrhiza, which are found in more than 80% of higher plant species, are one of the most ancient symbioses of land plants. The fungi acquire and deliver nutrients to the plants, which in return provide the fungi with carbohydrates produced by photosynthesis [PMID 15944687]. The lactones induce extensive hyphal branching in germinating spores of the fungi, which increases the chance of contact with the root and subsequently infecting it. The branching phenomenon has been known for more than 30 years before the identity of the chemical signal that promotes it has been traced to strigolactone. Since strigolactones are very labile and active at concentrations as low as picomolar, they are active only in close proximity to potential host roots, ensuring successful interaction between the fungi and the roots. About This Pathway Although the involvement of several dioxygenases in the pathway has been found earlier, full understanding of the earlier steps of the pathway leading to strigolactones biosynthesis was obtained only in 2012 [PMID 22422982]. The first committed step is catalyzed by a β-carotene isomerase, which converts the all-trans version of β-carotene to 9-cis-β-carotene. A dioxygenase, encoded by the CCD7 gene, cleaves this molecule between the 10' and 9' positions, producing 9-cis-10'-apo-β-carotenal (and releasing β-ionone). The key enzyme of the pathway, encoded by the CCD8 gene, catalyzes a complex reaction that involves the incorporation of two oxygen molecules and complete rearrangement, resulting in carlactone, a precursor of strigolactones that already contains some of the important structural features [PMID 22422982]. While the later steps of the pathway are not known yet, it has been proposed that only two additional steps may be necessary to obtain the synthesis of (+)-5-deoxystrigol [PMID 22422982].
